Ilp2
Organism: Drosophila melanogaster
Protein name: Insulin-like peptide 2

Receptors in cell-cell communication lists:
- InR (Insulin-like receptor): listed by FlyPhoneDB, FlyPhoneDB2; INSULIN signaling pathway; high rank; annotation
- FucTA (Core alpha-(1,3)-fucosyltransferase): listed by FlyPhoneDB2; other; low rank; prediction
- ItgaPS4 (Integrin alpha-PS4): listed by FlyPhoneDB2; other; moderate rank; prediction
- ItgaPS5 (Integrin alpha-PS5): listed by FlyPhoneDB2; other; moderate rank; prediction
- Stim (Stromal interaction molecule homolog): listed by FlyPhoneDB2; other; low rank; prediction
- axo (Axotactin): listed by FlyPhoneDB2; other; low rank; prediction
- babo (Receptor protein serine/threonine kinase babo): listed by FlyPhoneDB2; other; moderate rank; prediction
- scb (Integrin alpha-PS3): listed by FlyPhoneDB2; other; moderate rank; prediction